Adenosylcobalamin biosynthesis in Thermosipho melanesiensis (strain DSM 12029 / CIP 104789 / BI429)

Class: Cofactor biosynthesis

Member: Cobalt transport protein CbiM, gene cbiM (Tmel_0712), UniProt A6LKX5
  Location: Cell inner membrane; Multi-pass membrane protein
  Function: Part of the energy-coupling factor (ECF) transporter complex CbiMNOQ involved in cobalt import.
  Evidence for the pathway: by sequence model

Sub-pathway: adenosylcobalamin from cob(II)yrinate a,c-diamide
Step 7 of 7: Adenosylcobinamide-GDP ribazoletransferase, gene cobS (Tmel_0857), UniProt A6LLB7, EC 2.7.8.26
  alpha-ribazole + adenosylcob(III)inamide-GDP = adenosylcob(III)alamin + GMP + H(+) [RHEA:16049]
  alpha-ribazole 5'-phosphate + adenosylcob(III)inamide-GDP = adenosylcob(III)alamin 5'-phosphate + GMP + H(+) [RHEA:23560]
  Cofactors: Mg(2+)
  Location: Cell inner membrane; Multi-pass membrane protein
  Evidence for the pathway: by sequence model
